Interaction between PPARs and PPRE
Potential Role of ANGPTL4 in the Cross Talk between Metabolism and Cancer through PPAR Signaling Pathway. Laura La Paglia, et al. PPAR Res. 2017;2017:8187235. PMC5274667, F1

Interaction between PPARs and PPRE. The figure shows PPAR structure and related coactivator and corepressor molecules involved in activation and repression mechanisms. The activation signaling of PPAR-RXR heterodimer and PPRE allows the expression modulation of target molecules such as ANGPTL4.

Possible Homo sapiens genes, matched automatically to the figure's text: PPARA, RXRG, PPARG, PPARGC1A, EP300, PPARD, NCOA3, OPN1LW, NCOR2, RXRA, KAT2B, RXRB, NCOR1, AMBP
